Pyridoxal 5'-phosphate biosynthesis in Cenarchaeum symbiosum (strain A)

Class: Cofactor biosynthesis

Member: Pyridoxal 5'-phosphate synthase subunit PdxT, gene pdxT (CENSYa_0065), UniProt A0RTP4, EC 4.3.3.6, 3.5.1.2
  aldehydo-D-ribose 5-phosphate + D-glyceraldehyde 3-phosphate + L-glutamine = pyridoxal 5'-phosphate + L-glutamate + phosphate + 3 H2O + H(+) [RHEA:31507]
  L-glutamine + H2O = L-glutamate + NH4(+) [RHEA:15889]
  Function: Catalyzes the hydrolysis of glutamine to glutamate and ammonia as part of the biosynthesis of pyridoxal 5'-phosphate. The resulting ammonia molecule is channeled to the active site of PdxS.
  Evidence for the pathway: by sequence model
